MNXR203627: reaction in the MetaNetX namespace

Reaction: UDP (MNXM1102128) + 3-O-(beta-D-glucopyranosyl)-isomotiol (MNXM1412218) + H(+) (MNXM1) = UDP-alpha-D-glucose (MNXM1364019) + isomotiol (MNXM1412215)
Mass and charge balanced.
Compounds:
- UDP (MNXM1102128; chebi:58223), C9H11N2O12P2, charge -3, SMILES O=C1C=CN([C@@H]2O[C@H](COP(=O)([O-])OP(=O)([O-])[O-])[C@@H](O)[C@H]2O)C(=O)N1
- 3-O-(beta-D-glucopyranosyl)-isomotiol (MNXM1412218; chebi:232474), C36H60O6, charge 0, SMILES CC(C)[C@H]1CC[C@@H]2[C@]1(C)CC[C@]1(C)C3=C(CC[C@@]21C)[C@@]1(C)CC[C@H](O[C@@H]2O[C@H](CO)[C@@H](O)[C@H](O)[C@H]2O)C(C)(C)[C@@H]1CC3
- H(+) (MNXM1; mnx:PROTON), H, charge 1, SMILES [H+]
- UDP-alpha-D-glucose (MNXM1364019; chebi:58885), C15H22N2O17P2, charge -2, SMILES O=C1C=CN([C@@H]2O[C@H](COP(=O)([O-])OP(=O)([O-])O[C@H]3O[C@H](CO)[C@@H](O)[C@H](O)[C@H]3O)[C@@H](O)[C@H]2O)C(=O)N1
- isomotiol (MNXM1412215; chebi:232471), C30H50O, charge 0, SMILES CC(C)[C@H]1CC[C@@H]2[C@]1(C)CC[C@]1(C)C3=C(CC[C@@]21C)[C@@]1(C)CC[C@H](O)C(C)(C)[C@@H]1CC3

The same reaction in each source database:
- Rhea 82735: isomotiol + UDP-alpha-D-glucose = 3-O-(beta-D-glucopyranosyl)-isomotiol + UDP + H(+)
